Organism: Homo sapiens
Source: OmniPath curated transcription factor targets

Targets, with the resources that list them (4):
- PTGS2 (prostaglandin-endoperoxide synthase 2): CollecTRI, ExTRI, NTNU.Curated, TRRUST; PMID 19846662, 23421821
- MYC (MYC proto-oncogene, bHLH transcription factor): CollecTRI, ExTRI, GOA, NTNU.Curated, SIGNOR, TRRUST; PMID 10082554, 10403782, 10528225, 10681589, 10802057, 11134351, 14506152, 17595061 and 11 more
- HSD3B2 (hydroxy-delta-5-steroid dehydrogenase, 3 beta- and steroid delta-isomerase 2): CollecTRI, ExTRI, TRRUST; PMID 15642786
- MYCN (MYCN proto-oncogene, bHLH transcription factor): CollecTRI, TRRUST; PMID 15382088

Transcription factor: ENO1 (enolase 1)
